Acetic Acid (part 2 of 2)
Rattus norvegicus, Comparative Toxicogenomics Database, MeSH D019342

- Olmesartan Medoxomil inhibits the reaction [Acetic Acid results in increased expression of TGFB1 protein] (PMID 30594690)
- Thioctic Acid promotes the reaction [Acetic Acid results in increased expression of TGFB1 mRNA] (PMID 26276312)
- mirabegron inhibits the reaction [Acetic Acid results in increased expression of TLR4 protein] (PMID 37414241)
- Aspirin promotes the reaction [Acetic Acid results in increased expression of TNF protein] (PMID 11376495)
- Cyclosporine inhibits the reaction [Thioctic Acid inhibits the reaction [Acetic Acid results in increased expression of TNF protein]] (PMID 26276312)
- Diosmin inhibits the reaction [Acetic Acid results in increased expression of TNF protein] (PMID 29187079)
- huperzine A inhibits the reaction [Acetic Acid results in increased expression of TNF protein] (PMID 23810507)
- Indomethacin promotes the reaction [Acetic Acid results in increased expression of TNF protein] (PMID 11376495)
- Linagliptin inhibits the reaction [Acetic Acid results in increased expression of TNF protein] (PMID 35122774)
- Mesalamine inhibits the reaction [Acetic Acid results in increased expression of TNF protein] (PMID 29518435, 35122774)
- N-(2-cyclohexyloxy-4-nitrophenyl)methanesulfonamide promotes the reaction [Acetic Acid results in increased expression of TNF protein] (PMID 11376495)
- Olmesartan Medoxomil inhibits the reaction [Acetic Acid results in increased expression of TNF protein] (PMID 30594690)
- Plant Extracts inhibits the reaction [Acetic Acid results in increased expression of TNF protein] (PMID 29518435, 35595039)
- Resveratrol promotes the reaction [Acetic Acid results in increased expression of TNF protein] (PMID 11376495)
- rofecoxib promotes the reaction [Acetic Acid results in increased expression of TNF protein] (PMID 11376495)
- sangre de grado inhibits the reaction [Acetic Acid results in increased expression of TNF] (PMID 10898763)
- Simvastatin inhibits the reaction [Acetic Acid results in increased expression of TNF protein] (PMID 30408459)
- Sulfasalazine inhibits the reaction [Acetic Acid results in increased expression of TNF protein] (PMID 29187079, 30408459, 35595039)
- Thioctic Acid inhibits the reaction [Acetic Acid results in increased expression of TNF protein] (PMID 26276312)
- Plant Extracts inhibits the reaction [Acetic Acid results in increased expression of TNFRSF1A protein] (PMID 35595039)
- Sulfasalazine inhibits the reaction [Acetic Acid results in increased expression of TNFRSF1A protein] (PMID 35595039)
- Mesalamine inhibits the reaction [Acetic Acid results in increased expression of VEGFA mRNA] (PMID 29518435)
- Plant Extracts inhibits the reaction [Acetic Acid results in increased expression of VEGFA mRNA] (PMID 29518435)

Effects on cell and tissue processes:
- Acetic Acid results in decreased antioxidant activity, in Colon (PMID 37414241)
- mirabegron inhibits the reaction [Acetic Acid results in decreased antioxidant activity], in Colon (PMID 37414241)
- Sulfasalazine inhibits the reaction [Acetic Acid results in decreased antioxidant activity], in Colon (PMID 37414241)
- Acetic Acid results in increased behavioral response to acetic acid induced pain (PMID 16473424)
- Acetic Acid results in increased cell population proliferation, in Esophagus (PMID 11891194)
- Celecoxib inhibits the reaction [Acetic Acid results in increased cell population proliferation], in Esophagus (PMID 11891194)
- Acetic Acid results in decreased cell redox homeostasis, in Colon (PMID 37414241)
- mirabegron inhibits the reaction [Acetic Acid results in decreased cell redox homeostasis], in Colon (PMID 37414241)
- [Cisplatin affects fatty acid metabolic process] which results in decreased abundance of Acetic Acid, in Serum (PMID 39182635)
- Acetic Acid affects glutathione biosynthetic process, in Colon (PMID 32045587)
- [Acetic Acid affects glutathione biosynthetic process] which results in decreased abundance of Glutathione, in Colon (PMID 32045587)
- Acetic Acid results in decreased glutathione biosynthetic process, in Colon (PMID 29518435, 30408459, 30594690)
- Acetic Acid results in decreased glutathione biosynthetic process, in Stomach (PMID 31095933)
- Gliclazide inhibits the reaction [[Acetic Acid affects glutathione biosynthetic process] which results in decreased abundance of Glutathione], in Colon (PMID 32045587)
- Hesperidin inhibits the reaction [Acetic Acid results in decreased glutathione biosynthetic process], in Stomach (PMID 31095933)
- Mesalamine inhibits the reaction [Acetic Acid results in decreased glutathione biosynthetic process], in Colon (PMID 29518435)
- Olmesartan Medoxomil inhibits the reaction [Acetic Acid results in decreased glutathione biosynthetic process], in Colon (PMID 30594690)
- Plant Extracts inhibits the reaction [Acetic Acid results in decreased glutathione biosynthetic process], in Colon (PMID 29518435)
- Simvastatin inhibits the reaction [Acetic Acid results in decreased glutathione biosynthetic process], in Colon (PMID 30408459)
- Sulfasalazine inhibits the reaction [Acetic Acid results in decreased glutathione biosynthetic process], in Colon (PMID 30408459)
- Acetic Acid affects glutathione metabolic process, in Colon (PMID 29187079)
- Acetic Acid affects glutathione metabolic process, in Gastric Mucosa (PMID 33245926)
- Acetic Acid affects glutathione metabolic process, in Stomach (PMID 33741339)
- [Acetic Acid affects glutathione metabolic process] which results in decreased abundance of Glutathione, in Colon (PMID 29187079)
- [Acetic Acid affects glutathione metabolic process] which results in decreased abundance of Glutathione, in Gastric Mucosa (PMID 33245926)
- [Acetic Acid affects glutathione metabolic process] which results in decreased abundance of Glutathione, in Stomach (PMID 33741339)
- Acetic Acid results in increased glutathione metabolic process, in Colon (PMID 26276312, 35595039)
- [Acetic Acid results in increased glutathione metabolic process] which results in decreased abundance of Glutathione, in Colon (PMID 26276312, 35595039)
- Diosmin inhibits the reaction [[Acetic Acid affects glutathione metabolic process] which results in decreased abundance of Glutathione], in Colon (PMID 29187079)
- Eugenol affects the reaction [[Acetic Acid affects glutathione metabolic process] which results in decreased abundance of Glutathione], in Gastric Mucosa (PMID 33245926)
- Omeprazole inhibits the reaction [[Acetic Acid affects glutathione metabolic process] which results in decreased abundance of Glutathione], in Stomach (PMID 33741339)
- Omeprazole promotes the reaction [[Acetic Acid affects glutathione metabolic process] which results in decreased abundance of Glutathione], in Gastric Mucosa (PMID 33245926)
- Plant Extracts inhibits the reaction [Acetic Acid results in increased glutathione metabolic process], in Colon (PMID 35595039)
- Plant Extracts inhibits the reaction [[Acetic Acid results in increased glutathione metabolic process] which results in decreased abundance of Glutathione], in Colon (PMID 35595039)
- Sulfasalazine inhibits the reaction [[Acetic Acid affects glutathione metabolic process] which results in decreased abundance of Glutathione], in Colon (PMID 29187079)
- Sulfasalazine inhibits the reaction [Acetic Acid results in increased glutathione metabolic process], in Colon (PMID 35595039)
- Sulfasalazine inhibits the reaction [[Acetic Acid results in increased glutathione metabolic process] which results in decreased abundance of Glutathione], in Colon (PMID 35595039)
- taxifolin inhibits the reaction [[Acetic Acid affects glutathione metabolic process] which results in decreased abundance of Glutathione], in Stomach (PMID 33741339)
- Thioctic Acid inhibits the reaction [Acetic Acid results in increased glutathione metabolic process], in Colon (PMID 26276312)
- Thioctic Acid inhibits the reaction [[Acetic Acid results in increased glutathione metabolic process] which results in decreased abundance of Glutathione], in Colon (PMID 26276312)
- Acetic Acid results in decreased glutathione peroxidase activity, in Colon (PMID 29518435)
- Plant Extracts inhibits the reaction [Acetic Acid results in decreased glutathione peroxidase activity], in Colon (PMID 29518435)
- Acetic Acid results in decreased glutathione transferase activity, in Stomach (PMID 31095933)
- Hesperidin inhibits the reaction [Acetic Acid results in decreased glutathione transferase activity], in Stomach (PMID 31095933)
- Acetic Acid results in increased inflammatory response, in Colon (PMID 32045587)
- Gliclazide inhibits the reaction [Acetic Acid results in increased inflammatory response], in Colon (PMID 32045587)
- Acetic Acid results in increased leukocyte migration involved in inflammatory response, in Intestinal Mucosa (PMID 30594690)
- Acetic Acid results in increased leukocyte migration involved in inflammatory response, in Colon (PMID 29187079, 35122774)
- Diosmin inhibits the reaction [Acetic Acid results in increased leukocyte migration involved in inflammatory response], in Colon (PMID 29187079)
- Linagliptin inhibits the reaction [Acetic Acid results in increased leukocyte migration involved in inflammatory response], in Colon (PMID 35122774)
- Mesalamine inhibits the reaction [Acetic Acid results in increased leukocyte migration involved in inflammatory response], in Colon (PMID 35122774)
- Olmesartan Medoxomil inhibits the reaction [Acetic Acid results in increased leukocyte migration involved in inflammatory response], in Intestinal Mucosa (PMID 30594690)
- Sulfasalazine inhibits the reaction [Acetic Acid results in increased leukocyte migration involved in inflammatory response], in Colon (PMID 29187079)
- Acetic Acid affects lipid catabolic process, in Colon (PMID 29187079, 32045587)
- Acetic Acid affects lipid catabolic process, in Stomach (PMID 33741339)
- [Acetic Acid affects lipid catabolic process] which results in increased abundance of Lipid Peroxides, in Stomach (PMID 33741339)
- [Acetic Acid affects lipid catabolic process] which results in increased abundance of Malondialdehyde, in Colon (PMID 29187079, 32045587)
- Acetic Acid results in increased lipid catabolic process, in Colon (PMID 29518435, 30408459, 30594690)
- Acetic Acid results in increased lipid catabolic process, in Stomach (PMID 31095933)
- Diosmin inhibits the reaction [[Acetic Acid affects lipid catabolic process] which results in increased abundance of Malondialdehyde], in Colon (PMID 29187079)
- Gliclazide inhibits the reaction [[Acetic Acid affects lipid catabolic process] which results in increased abundance of Malondialdehyde], in Colon (PMID 32045587)
- Hesperidin inhibits the reaction [Acetic Acid results in increased lipid catabolic process], in Stomach (PMID 31095933)
- Mesalamine inhibits the reaction [Acetic Acid results in increased lipid catabolic process], in Colon (PMID 29518435)
- Olmesartan Medoxomil inhibits the reaction [Acetic Acid results in increased lipid catabolic process], in Colon (PMID 30594690)
- Plant Extracts inhibits the reaction [Acetic Acid results in increased lipid catabolic process], in Colon (PMID 29518435)
- Simvastatin inhibits the reaction [Acetic Acid results in increased lipid catabolic process], in Colon (PMID 30408459)
- Sulfasalazine inhibits the reaction [[Acetic Acid affects lipid catabolic process] which results in increased abundance of Malondialdehyde], in Colon (PMID 29187079)
- Sulfasalazine inhibits the reaction [Acetic Acid results in increased lipid catabolic process], in Colon (PMID 30408459)
- Acetic Acid results in increased lipid oxidation, in Colon (PMID 26276312, 35595039)
- [Acetic Acid results in increased lipid oxidation] which results in increased abundance of Malondialdehyde, in Colon (PMID 26276312, 35595039)
- Cyclosporine inhibits the reaction [Acetic Acid results in increased lipid oxidation], in Colon (PMID 26276312)
- Cyclosporine inhibits the reaction [[Acetic Acid results in increased lipid oxidation] which results in increased abundance of Malondialdehyde], in Colon (PMID 26276312)
- Plant Extracts inhibits the reaction [Acetic Acid results in increased lipid oxidation], in Colon (PMID 35595039)
- Plant Extracts inhibits the reaction [[Acetic Acid results in increased lipid oxidation] which results in increased abundance of Malondialdehyde], in Colon (PMID 35595039)
- Sulfasalazine inhibits the reaction [Acetic Acid results in increased lipid oxidation], in Colon (PMID 35595039)
- Sulfasalazine inhibits the reaction [[Acetic Acid results in increased lipid oxidation] which results in increased abundance of Malondialdehyde], in Colon (PMID 35595039)
- Thioctic Acid inhibits the reaction [Acetic Acid results in increased lipid oxidation], in Colon (PMID 26276312)
- Thioctic Acid inhibits the reaction [[Acetic Acid results in increased lipid oxidation] which results in increased abundance of Malondialdehyde], in Colon (PMID 26276312)
- Acetic Acid results in increased necrotic cell death, in Intestines (PMID 30594690)
- Acetic Acid results in increased necrotic cell death, in Colon (PMID 32045587, 35122774)
- Gliclazide inhibits the reaction [Acetic Acid results in increased necrotic cell death], in Colon (PMID 32045587)
- Linagliptin inhibits the reaction [Acetic Acid results in increased necrotic cell death], in Colon (PMID 35122774)
- Mesalamine inhibits the reaction [Acetic Acid results in increased necrotic cell death], in Colon (PMID 35122774)
- Olmesartan Medoxomil inhibits the reaction [Acetic Acid results in increased necrotic cell death], in Intestines (PMID 30594690)
- Acetic Acid affects negative regulation of superoxide dismutase activity, in Gastric Mucosa (PMID 23933360)
- Acetic Acid results in increased negative regulation of superoxide dismutase activity, in Colon (PMID 35595039)
- Plant Extracts inhibits the reaction [Acetic Acid results in increased negative regulation of superoxide dismutase activity], in Colon (PMID 35595039)
- Sulfasalazine inhibits the reaction [Acetic Acid results in increased negative regulation of superoxide dismutase activity], in Colon (PMID 35595039)
- [Zinc binds to Curcumin] inhibits the reaction [Acetic Acid affects negative regulation of superoxide dismutase activity], in Gastric Mucosa (PMID 23933360)
- Acetic Acid results in increased nitric oxide biosynthetic process, in Colon (PMID 29518435)
- Mesalamine inhibits the reaction [Acetic Acid results in increased nitric oxide biosynthetic process], in Colon (PMID 29518435)
- Plant Extracts inhibits the reaction [Acetic Acid results in increased nitric oxide biosynthetic process], in Colon (PMID 29518435)
- Acetic Acid results in increased nitrogen compound metabolic process, in Colon (PMID 35595039)
- [Acetic Acid results in increased nitrogen compound metabolic process] which results in increased abundance of Nitrogen Oxides, in Colon (PMID 35595039)
- Plant Extracts inhibits the reaction [Acetic Acid results in increased nitrogen compound metabolic process], in Colon (PMID 35595039)
- Plant Extracts inhibits the reaction [[Acetic Acid results in increased nitrogen compound metabolic process] which results in increased abundance of Nitrogen Oxides], in Colon (PMID 35595039)
- Sulfasalazine inhibits the reaction [Acetic Acid results in increased nitrogen compound metabolic process], in Colon (PMID 35595039)
- Sulfasalazine inhibits the reaction [[Acetic Acid results in increased nitrogen compound metabolic process] which results in increased abundance of Nitrogen Oxides], in Colon (PMID 35595039)
- Acetic Acid results in increased positive regulation of cellular extravasation, in Colon, Intestinal Mucosa, Leukocytes (PMID 26276312)
- Acetic Acid results in increased positive regulation of cellular extravasation, in Colon, Leukocytes (PMID 35595039)
- Cyclosporine inhibits the reaction [Thioctic Acid inhibits the reaction [Acetic Acid results in increased positive regulation of cellular extravasation]], in Colon, Intestinal Mucosa, Leukocytes (PMID 26276312)
- Plant Extracts inhibits the reaction [Acetic Acid results in increased positive regulation of cellular extravasation], in Colon, Leukocytes (PMID 35595039)
- Sulfasalazine inhibits the reaction [Acetic Acid results in increased positive regulation of cellular extravasation], in Colon, Leukocytes (PMID 35595039)
- Thioctic Acid inhibits the reaction [Acetic Acid results in increased positive regulation of cellular extravasation], in Colon, Intestinal Mucosa, Leukocytes (PMID 26276312)
- Acetic Acid results in increased positive regulation of cellular response to oxidative stress, in Colon (PMID 35595039)
- Plant Extracts inhibits the reaction [Acetic Acid results in increased positive regulation of cellular response to oxidative stress], in Colon (PMID 35595039)
- Sulfasalazine inhibits the reaction [Acetic Acid results in increased positive regulation of cellular response to oxidative stress], in Colon (PMID 35595039)
- Acetic Acid results in increased positive regulation of collagen fibril organization, in Colon (PMID 26276312)
- Cyclosporine inhibits the reaction [Thioctic Acid inhibits the reaction [Acetic Acid results in increased positive regulation of collagen fibril organization]], in Colon (PMID 26276312)
- Thioctic Acid inhibits the reaction [Acetic Acid results in increased positive regulation of collagen fibril organization], in Colon (PMID 26276312)
- Acetic Acid results in increased positive regulation of lipid catabolic process, in Colon (PMID 37414241)
- Acetic Acid results in increased positive regulation of neutrophil extravasation, in Colon (PMID 37414241)
- mirabegron inhibits the reaction [Acetic Acid results in increased positive regulation of neutrophil extravasation], in Colon (PMID 37414241)
- [Cyclosporine co-treated with Acetic Acid] results in increased positive regulation of nitric oxide biosynthetic process, in Serum (PMID 26276312)
- [Cyclosporine co-treated with Thioctic Acid co-treated with Acetic Acid] results in increased positive regulation of nitric oxide biosynthetic process, in Serum (PMID 26276312)
- Acetic Acid results in decreased positive regulation of superoxide dismutase activity, in Colon (PMID 26276312)
- Cyclosporine inhibits the reaction [Acetic Acid results in decreased positive regulation of superoxide dismutase activity], in Colon (PMID 26276312)
- Thioctic Acid inhibits the reaction [Acetic Acid results in decreased positive regulation of superoxide dismutase activity], in Colon (PMID 26276312)
- Acetic Acid results in increased response to oxidative stress, in Gastric Mucosa (PMID 23933360)
- [Zinc binds to Curcumin] inhibits the reaction [Acetic Acid results in increased response to oxidative stress], in Gastric Mucosa (PMID 23933360)
- [Polysaccharides affects short-chain fatty acid metabolic process] which results in increased abundance of Acetic Acid, in Feces (PMID 31626838)
- Acetic Acid results in decreased superoxide dismutase activity, in Colon (PMID 29518435, 30408459, 32045587)
- Acetic Acid results in decreased superoxide dismutase activity, in Stomach (PMID 33741339)
- Acetic Acid results in increased superoxide dismutase activity, in Stomach (PMID 31095933)
- Acetic Acid results in increased superoxide dismutase activity, in Gastric Mucosa (PMID 33245926)
- Eugenol inhibits the reaction [Acetic Acid results in increased superoxide dismutase activity], in Gastric Mucosa (PMID 33245926)
- Gliclazide inhibits the reaction [Acetic Acid results in decreased superoxide dismutase activity], in Colon (PMID 32045587)
- Hesperidin inhibits the reaction [Acetic Acid results in increased superoxide dismutase activity], in Stomach (PMID 31095933)
- Plant Extracts inhibits the reaction [Acetic Acid results in decreased superoxide dismutase activity], in Colon (PMID 29518435)
- Simvastatin inhibits the reaction [Acetic Acid results in decreased superoxide dismutase activity], in Colon (PMID 30408459)
- Sulfasalazine inhibits the reaction [Acetic Acid results in decreased superoxide dismutase activity], in Colon (PMID 30408459)
- taxifolin inhibits the reaction [Acetic Acid results in decreased superoxide dismutase activity], in Stomach (PMID 33741339)
- Acetic Acid results in increased vasodilation, in Colon (PMID 26276312)
- [Cyclosporine co-treated with Thioctic Acid] promotes the reaction [Acetic Acid results in increased vasodilation], in Serum (PMID 26276312)
- [Benzoic Acid results in decreased xenobiotic transport across blood-brain barrier] which results in decreased transport of Acetic Acid, in Blood-Brain Barrier (PMID 2117062)
- [Cefazolin results in decreased xenobiotic transport across blood-brain barrier] which results in decreased transport of Acetic Acid, in Blood-Brain Barrier (PMID 2117062)
- [Lactic Acid results in decreased xenobiotic transport across blood-brain barrier] which results in decreased transport of Acetic Acid, in Blood-Brain Barrier (PMID 2117062)
- [Niacin results in decreased xenobiotic transport across blood-brain barrier] which results in decreased transport of Acetic Acid, in Blood-Brain Barrier (PMID 2117062)
- [Penicillin G results in decreased xenobiotic transport across blood-brain barrier] which results in decreased transport of Acetic Acid, in Blood-Brain Barrier (PMID 2117062)
- [propicillin results in decreased xenobiotic transport across blood-brain barrier] which results in decreased transport of Acetic Acid, in Blood-Brain Barrier (PMID 2117062)
- [Valproic Acid results in decreased xenobiotic transport across blood-brain barrier] which results in decreased transport of Acetic Acid, in Blood-Brain Barrier (PMID 2117062)
